# pyruvate dehydrogenase (Pyruvate dehydrogenase E1 component, aceE, UniProt P0AFG8)

Organism: Escherichia coli K-12
EC: 1.2.4.1
Copies in the complex: 2

## Function
Involved in oxidoreductase activity. The pyruvate dehydrogenase complex catalyzes the overall conversion of pyruvate to acetyl-CoA and CO(2). It contains multiple copies of three enzymatic components:pyruvate dehydrogenase (E1), dihydrolipoamide acetyltransferase (E2) and lipoamide dehydrogenase (E3).

## Reactions catalysed
Pyruvic acid + a [pyruvate dehydrogenase E2 protein] N6-lipoyl-L-lysine + Hydrogen Ion => a [pyruvate dehydrogenase E2 protein] N6-S-acetyldihydrolipoyl-L-lysine + Carbon dioxide